Glycerophospholipid metabolism in Burkholderia orbicola (strain MC0-3)

Class: Membrane lipid metabolism

Member: Glycerol-3-phosphate dehydrogenase [NAD(P)+], gene gpsA (Bcenmc03_2864), UniProt B1JZ57, EC 1.1.1.94
  dihydroxyacetone phosphate + NADH + H(+) => sn-glycerol 3-phosphate + NAD(+) [RHEA:11092]
  dihydroxyacetone phosphate + NADPH + H(+) => sn-glycerol 3-phosphate + NADP(+) [RHEA:11096]
  Location: Cytoplasm
  Function: Catalyzes the reduction of the glycolytic intermediate dihydroxyacetone phosphate (DHAP) to sn-glycerol 3-phosphate (G3P), the key precursor for phospholipid synthesis.
  Evidence for the pathway: by sequence model
